Organism: Bacillus subtilis 168
Source: DBTBS 4.1

Genes
Genes Synonyms Direction Genome position Function COG ID
yraG
+ 2752802..2753047

 
yraF
+ 2753065..2753433 COG5577M
adhB
+ 2753452..2754588 COG1063ER
yraE
+ 2754607..2754804

 
yraD
+ 2754820..2755119 COG5577M

Operon evidence: Genome analysis
Reference: Wang S, et al. (2006)

Promoters

Binding factor Regulation Location Absolute position Binding seq.(cis-element) Experimental evidence
SigG Promoter -39:+25 2752741..2752804 TTCTGTATGCTTCAACTTCATTTCGGGAAATGTAACGTTGATAAAAGGAGGTTACATCAATATG Wang S, et al. (2006): AR, Race-PCR

Terminator

Terminator sequence Absolute position Position from stop codon Free energy [kcal/mol] Downstream of
CAGCCGCTGTCGTTCGTCAGCCAGGATATTTTTTCGAGCTTCT
   >>>>>>        <<<<<<<<
2755535..2755556
416..437
-5.7
yraD

Regulated operon: yraGF-adhB-yraED
